HOPX
Type: protein
Organism: Homo sapiens
Identifier: Q9BPY8
Protein name: Homeodomain-only protein

Targets:
HOPX increases the expression of FLG by transcriptional regulation (indirect). PMID 21256618
HOPX increases the expression of LORICRIN by transcriptional regulation (indirect). PMID 21256618